Organism: Escherichia coli K-12

Components:
- dnaA (Chromosomal replication initiator protein DnaA, UniProt P03004)

Evidence: physical interaction evidence used in manual assertion (ECO:0000353); intact:EBI-15809910
References: PMID 17420252

Complex: dnaA oligomeric complex
Complex Portal accession: CPX-1943
Also called: DnaA multimer complex; DnaA oligomer complex; DnaA homomultimer complex; DnaA homo-multimer complex; DnaA homo-oligomer complex

A dnaA homo-oligomer consisting of some 20 dnaA molecules binds specific DNA regions (dnaA boxes, R sites, I sites and tau sites) at the replication origin oriC. The dnaA box has a 9bp consensus structure 5'-TTATC[CA]A[CA]A-3'. ATP-dnaA binds to low affinity boxes and oligomerizes to form a helical filament on oriC. Aided by diaA (P66817) and HU (CPX-1958/CPX-1959) and catalysed through ATP hydrolysis, dnaA undergoes a major conformational change and unwinds double-stranded DNA at specific 13mer sites. DNA wrapping around the dnaA filament causes torsional strain in the AT-rich DNA unwinding element (DUE), contributing to DNA melting. The dnaA filament then extends beyond the dnaA boxes with the AAA+ domain interacting with DnaA-trio.This sequesters and stretches one strand of the DUE ,facilitating DNA melting and bubble formation before recruiting the dnaB-dnaC complex (CPX-1934) and associated proteins to initiate DNA replication.

Properties: Homo-oligomer consisting of some 20 molecules. Direct self association of the dnaA protomers appears to be weak.

Gene Ontology: DNA replication origin binding (GO:0003688); DnaA-oriC complex (GO:1990101); DNA replication initiation (GO:0006270); single-stranded DNA binding (GO:0003697); ATPase activity (GO:0016887); ATP binding (GO:0005524); DNA replication (GO:0006260)